CLSPN (claspin)
Signalling relations curated in SPIKE. Organism: Homo sapiens.

Member of: Cdc45:CDK:DDK:Mcm10:claspin:pre-replicative comple (complex)
Upstream: USP28 activates (+) CLSPN by deubiqitination. It was not shown in vivo that the deubiqitination potntial of usp28 is involved, but it seems likely that this is the case [Zhang 2006, PMID 16901786]
Upstream: E2F4 inhibits (-) CLSPN by transcription regulation. Generated from Curie catalysis cre1108 and reaction () [Verlinden 2007, PMID 17251008] [Calzone 2008, PMID 18319725]
Upstream: SCF-beta-TrCP inhibits (-) CLSPN by ubiquitination. Leads to proteosomal degredation [Branzei 2008, PMID 18285803]
Upstream: APC/C-FZR1 inhibits (-) CLSPN by ubiquitination [Bassermann 2009, PMID 19680264]
Upstream: USP28 inhibits (-) the regulation of CLSPN by APC/C-FZR1 by deubiqitination, acting on CLSPN [Bassermann 2009, PMID 19680264]
Upstream: CHEK1 activates (+) CLSPN by physical interaction [Yang 2008, PMID 18451105]
Upstream: PLK1 inhibits (-) CLSPN by phosphorylation [Yoo 2004, PMID 15163406]
Upstream: ATR inhibits (-) CLSPN by phosphorylation. Stokes et al (Comb Lab) [Trenz 2008, PMID 18309293] [Stokes 2007, PMID 18077418]
Upstream: USP7 activates (+) CLSPN by deubiqitination [Bassermann 2009, PMID 19680264] [Spardy 2009, PMID 19706760]
Upstream: ATM regulates (effect not stated) CLSPN by phosphorylation [Matsuoka 2007, PMID 17525332]
Downstream: CLSPN activates (+) DDB2 by physical interaction [Praetorius-Ibba 2007, PMID 17196446]
Downstream: CLSPN activates (+) the regulation of PCNA by RAD18-UBE2B by physical interaction, acting on UBE2B [Yang 2008, PMID 18451105]
Downstream: CLSPN activates (+) CHEK1 [Yang 2008, PMID 18451105] [Kumagai 2004, PMID 15371427] [Chini 2004, PMID 15279790]
Downstream: CLSPN activates (+) the regulation of CHEK1 by ATR by physical interaction, acting on CHEK1 [Kumagai 2004, PMID 15371427]
Interacts with: DDB2 (IP) [PMID 17196446]; TIMELESS (IP) [PMID 18451105]; XPA (IP) [PMID 17196446]; XPC (IP) [PMID 17196446]; USP28 (IP) [PMID 16901786]; BRCA1 (IP) [PMID 16713569]; PCNA (IP) [PMID 18451105]